Organism: Homo sapiens
Source: UbiBrowser, known E3 ligase substrates

Substrates (4):
- GEN1 (GEN1 structure-specific endonuclease): PMID 31409866
- NFE2L2 (NFE2 like bZIP transcription factor 2): PMID 31586112
- PB2: PMID 32265326
- TRIM28 (tripartite motif containing 28): PMID 29440432

E3 family: DWD
E3 ubiquitin ligase: DCAF11 (DDB1 and CUL4 associated factor 11)
